# interleukin
Organism: Homo sapiens
Source: HGNC, functional category of intercellular communication
Parent category: receptor

Members (41):
CXCR1, CXCR2, IL10RA, IL10RB, IL11RA, IL12RB1, IL12RB2, IL13RA1, IL13RA2, IL15RA, IL17RA, IL17RB, IL17RC, IL17RD, IL17RE, IL18R1, IL18RAP, IL1R1, IL1R2, IL1RAP, IL1RAPL1, IL1RAPL2, IL1RL1, IL1RL2, IL20RA, IL20RB, IL21R, IL22RA1, IL22RA2, IL27RA, IL2RA, IL2RB, IL2RG, IL31RA, IL3RA, IL4R, IL5RA, IL6R, IL6ST, IL7R, IL9R